Organism: Homo sapiens
Source: NetPath pathway

Members (95):
AKT1, ANXA2, ARRB1, ARRB2, ATF2, BAD, BCAR1, CASP3, CCKBR, CDC42, CDH1, CDKN1A, CDKN1B, CHUK, CLDN1, CLU, CREB1, CRK, CTNNB1, EGFR, EGR1, EIF4EBP1, ELAVL1, ELK1, FOXO3, FYN, GAST, GNAQ, GRB2, GSK3B, HDC, HRAS, IKBKB, IL2, IRS1, ITGB1, JAK2, JUN, KIT, KRAS, MAP2K1, MAP3K11, MAPK1, MAPK14, MAPK3, MAPK7, MAPK8, MAPK9, MEF2B, MEF2C
MEF2D, MMP7, MTOR, NFKB1, NFKBIA, NOS3, PAK1, PIK3CA, PIK3R1, PIK3R2, PIK3R3, PLA2G4A, PLCG1, PPARG, PRKACA, PRKCA, PRKCB, PRKCD, PRKCE, PRKCH, PRKCQ, PRKD1, PRKD2, PTK2, PTPN11, PXN, RAC1, RAF1, RELA, RHOA, RHOB, RHOC, ROCK1, RPS6, RPS6KB1, SHC1, SLC9A3, SOS1, SP1, SRC, STAT3, TCF4, TJP1, VCL, YES1

Category: Gastrin